Network: HIV gp120 to CXCR4-GNAQ-PLCB/G-calcineurin
KEGG network element N00432, Homo sapiens
Type: Pathogen

## Definition
Env -> (CXCR4,CCR5) -> GNAQ

## Steps
1) Env (env) activates (CXCR4,CCR5).
2) (CXCR4,CCR5) activates GNAQ.

## Perturbants
K19287 (Env)  gp160; HIV-1 envelope glycoprotein gp160

## Genes
CXCR4; C-X-C motif chemokine receptor 4 (GeneID 7852)
CCR5; C-C motif chemokine receptor 5 (gene/pseudogene) (GeneID 1234)
GNAQ; G protein subunit alpha q (GeneID 2776)

## Network maps
Chemokine signaling (nt06533)
Human immunodeficiency virus 1 (HIV-1) (nt06161)

## Pathways
Human immunodeficiency virus 1 infection (hsa05170)

## Diseases
HIV infection (H01563)

## References
Wu Y and Yoder A. Chemokine coreceptor signaling in HIV-1 infection and pathogenesis. PLoS Pathog 5:e1000520 (2009) doi:10.1371/journal.ppat.1000520
Evans VA et al. HIV persistence: chemokines and their signalling pathways. Cytokine Growth Factor Rev 23:151-7 (2012) doi:10.1016/j.cytogfr.2012.05.002
Abbas W and Herbein G. Plasma membrane signaling in HIV-1 infection. Biochim Biophys Acta 1838:1132-42 (2014) doi:10.1016/j.bbamem.2013.06.020
